MNXR149973: (3R,2'S)-myxol 2'-alpha-L-fucoside,donor:oxygen oxidoreductase

Reaction: 2 Reduced acceptor + (3R,2'S)-Myxol 2'-alpha-L-fucoside + 2 O2 = 2 Acceptor + (3S,2'S)-4-Ketomyxol 2'-alpha-L-fucoside + 3 H2O
Not balanced or not checked.
EC numbers: 1.14.99.64 (zeaxanthin 4-ketolase)

The same reaction in each source database:
- KEGG R07557 ((3R,2'S)-myxol 2'-alpha-L-fucoside,donor:oxygen oxidoreductase): (3R,2'S)-Myxol 2'-alpha-L-fucoside + 2 Reduced acceptor + 2 Oxygen <=> (3S,2'S)-4-Ketomyxol 2'-alpha-L-fucoside + 2 Acceptor + 3 H2O
